MetaCyc pathway: quercetin diglycoside biosynthesis (pollen-specific)

2 reactions in ModelSEED biochemistry, ordered through shared intermediates.

1. rxn45587 | quercetin 3-O-glactosyltransferase | Quercetin + UDP-D-galactopyranose => UDP + 2 H+ + Hyperin
2. rxn41959 | quercetin 3-O-galactoside glucosyltransferase | UDP-glucose + Hyperin <=> UDP + H+ + quercetin 3-O-(2"-O-D-glucopyranosyl)-beta-D-galactopyranoside | dG'0 -1.4 +/- 0.6 kcal/mol (eQuilibrator)

Classes: Flavonol Biosynthesis; Flavonoid Biosynthesis; Phenylpropanoid Derivative Biosynthesis; Secondary Metabolite Biosynthesis